Pathway figure: Absolute protein quantitation of the mouse macrophage Toll-like receptor and chemotaxis pathways
Paper: Absolute protein quantitation of the mouse macrophage Toll-like receptor and chemotaxis pathways. Nathan P. Manes, et al. Sci Data. 2022;9:491. PMC9374760, F4
Candidate Homo sapiens genes, from OCR of the figure and alias matching: PRKCA, PIKFYVE, BCAR1, CRK, CAPN2, GIT1, CAPNS1, DOK1, PXN, FERMT3, PC, PLD1, PID1, ILK, ITK, OPN1SW, INPP5D, PIK3CA, PIK3CB, PIK3CG, PIK3R1, PIK3R5, PTEN, PDPK1, PRKCZ, PTK2, MT-ND1, PTK2B, APC, DOCK2, ELMO1, ARHGEF1, ARHGEF2, ARHGEF4, PARD3, ARHGEF6, PREX1, ARHGEF7, DOCK1, ABI2, CFI, EZR, GSN, DIAPH1, DIAPH3, BAIAP2, BRK1, ENAH, NCKAP1, CX3CL1, CXCL12, GNAO1, GNA12, GNA13, RPS6KA3, CXCR4, CSK, FYN, SRC, TMSB4X, S1PR2, S1PR1, VCL, WAS, SLC9A1, WASF1, WASF2, ZYX, CDC42, RHOA, MAPK1, MAPK8, MAP2K1, MAP2K4, MAP3K1, MYLK, GNAQ, ARHGAP5, ARHGAP24, RAPGEF1, RASGRP2, BAD, BCL2, CTNNB1, ELK1, FOXO3, JUN, RGS1, RGS2, RGS6, RGS9, RGS12, BRAF, GRB2, NCF1, NFKB1, RELA
Candidate Mus musculus genes, from OCR of the figure and alias matching: Prkca, Pikfyve, Bcar1, Crk, Capn2, Git1, Capns1, Dok1, Pxn, Fermt3, pc, Pld1, Pid1, Ilk, Itk, Opn1sw, Inpp5d, Pik3ca, Pik3cb, Pik3cg, Pik3r1, Pik3r5, Pten, Pdpk1, Prkcz, Ptk2, mt-Nd1, nd, Ptk2b, Apc, Dock2, Elmo1, Arhgef1, Arhgef2, Arhgef4, Pard3, Arhgef6, Prex1, Arhgef7, Dock1, Abi2, Cfi, Ezr, Gsn, Diaph1, Diaph3, Baiap2, Brk1, Enah, Nckap1, Cx3cl1, Cxcl12, Gnao1, Gna12, Gna13, Rps6ka3, Cxcr4, Csk, Fyn, Src, Tmsb4x, S1pr2, S1pr1, Vcl, Was, Slc9a1, Wasf1, Wasf2, Zyx, Cdc42, Rhoa, Mapk1, Mapk8, Map2k1, Map2k4, Map3k1, Mylk, Gnaq, Arhgap5, Arhgap24, Rapgef1, Rasgrp2, Bad, Bcl2, Ctnnb1, Elk1, Foxo3, Jun, Rgs1, Rgs2, Rgs6, Rgs9, Rgs12, Braf, Grb2, ras, Ncf1, Nfkb1, Rela

Caption: Quantitation of chemotaxis pathway proteins within mouse BMDMs. LC-PRM assays were performed to quantitate proteins of the signaling component of the chemotaxis pathway. In the absence of an LC-PRM measurement, an RNA-seq estimate was used. Selected clusters of nodes are indicated by encircled numbers: 1. G-protein coupled receptors, 2. phosphatidylinositol 4,5-bisphosphate 3-kinases, 3. guanine nucleotide exchange factors, 4. small GTPases, 5. focal adhesions, 6. integrin and cell adhesion molecules, 7. actin cytoskeleton, 8. actomyosin, and 9. transcription factors. This network is described in detail in our earlier article. n.d., not detected.
